Pathway figure: Proposed mechanisms by which hypoxic-conditioned media (HCM) promotes regeneration and reduces inflammation and apoptosis of liver cells
Paper: Hypoxic Conditioned Medium From Human Adipose-Derived Stem Cells Promotes Mouse Liver Regeneration Through JAK/STAT3 Signaling. Sang Chul Lee, et al. Stem Cells Transl Med. 2016 Jun;5(6):816-825. PMC4878330, F5
Text mining of the figure suggests these Homo sapiens genes: TYK2, IL6, STAT3, JAK1, SOCS3, JAK2, JAK3

Caption: Proposed mechanisms by which hypoxic-conditioned media (HCM) promotes regeneration and reduces inflammation and apoptosis of liver cells. After partial hepatectomy, the STAT3 signaling pathway plays a pivotal role in regulating the proliferation of hepatocytes. Activated STAT3 also induces the expression of SOCS3, which terminates the STAT3 signaling cascade and forms a negative-feedback loop. We propose that HCM infusion could induce persistent and uninhibited expression of STAT3 by decreasing the expression of SOCS3 in the liver. Abbreviations: ASCs, adipose-derived stem cells; IL-6, interleukin-6; JAK, Janus kinase; STAT3, signal transducer and activator of transcription; SOCS3, suppressor of cytokine signaling 3.
